# Uridine 5'-diphosphate
Organism: Mus musculus

Receptors in cell-cell communication lists:
1. Gpr17 (Uracil nucleotide/cysteinyl leukotriene receptor): listed by MEBOCOST; metabolite receptor
2. P2ry14 (P2Y purinoceptor 14): listed by MEBOCOST; metabolite receptor
3. P2ry6 (P2Y purinoceptor 6): listed by MEBOCOST; metabolite receptor; PMID 24335194